Possible Homo sapiens genes, matched automatically to the figure's text: CD4, ACE2, ACE, TF

Caption: Pathophysiologic Model of Immunothrombisis in COVID-19. SARS-CoV-2 is associated with an impaired antiviral host response, leading to rapid viral replication and a subsequent hyperinflammatory state. The hyperinflammation and virus-induced dysregulation of the renin angiotensin aldosterone system (RAAS) induces acute lung injury, leading to hypoxemia. Together, hyperinflammation, RAAS and hypoxemia induces endothelial dysfunction and a hypercoagulable state leading to widespread immunothrombosis which further propagates organ damage. ACE = angiotensin converting enzyme, ACE2 = angiotensin converting enzyme 2, AngII = angiotensin II, ARDS = acute respiratory distress syndrome, AT1 = angiotensin II receptor type 1, MAC = membrane attack complex, Mø = monocytes/macrophages, PAI-1 = plasminogen activator inhibitor-1, PMN = polymorphonuclear neutrophils, SARS-CoV-2 = severe acute respiratory syndrome coronavirus 2, TF = tissue factor, TFPI = tissue factor pathway inhibitor, tPA = tissue plasminogen activator.
Paper: Hyperinflammation and derangement of renin-angiotensin-aldosterone system in COVID-19: A novel hypothesis for clinically suspected hypercoagulopathy and microvascular immunothrombosis. Brandon Michael Henry, et al. Clin Chim Acta. 2020 Aug;507:167-173. PMC7195008, Fig. 1
Pathway figure: Pathophysiologic Model of Immunothrombisis in COVID-19
